Organism: Homo sapiens
Location: Multi-pass membrane protein; Apical cell membrane
General function: Involved in ligand-gated sodium channel activity
Specific function: Sodium permeable non-voltage-sensitive ion channel inhibited by the diuretic amiloride. Mediates the electrodiffusion of the luminal sodium (and water, which follows osmotically) through the apical membrane of epithelial cells. Controls the reabsorption of sodium in kidney, colon, lung and sweat glands. Also plays a role in taste perception
Domains: ASC (PF00858)

## Associated metabolites
Sodium; Triamterene; Amiloride (PMID 12928313, 15084585, 17556672, 11752352)

## Pathways
Amiloride Action Pathway (SMP00133); Bendroflumethiazide Action Pathway (SMP00090); Blue diaper syndrome (SMP00583); Bumetanide Action Pathway (SMP00088); Chlorothiazide Action Pathway (SMP00078); Chlorthalidone Action Pathway (SMP00122); Cyclothiazide Action Pathway (SMP00103); Cystinuria (SMP00723); Eplerenone Action Pathway (SMP00135); Ethacrynic Acid Action Pathway (SMP00097); Furosemide Action Pathway (SMP00115); Glucose Transporter Defect (SGLT2) (SMP00184); Hartnup Disorder (SMP00189); Hydrochlorothiazide Action Pathway (SMP00100); Hydroflumethiazide Action Pathway (SMP00108); Iminoglycinuria (SMP00193); Indapamide Action Pathway (SMP00110); Kidney Function (SMP00483); Lysinuric Protein Intolerance (SMP00197); Lysinuric protein intolerance (LPI) (SMP00585); Methyclothiazide Action Pathway (SMP00081); Metolazone Action Pathway (SMP00105); Polythiazide Action Pathway (SMP00080); Quinethazone Action Pathway (SMP00091); Spironolactone Action Pathway (SMP00134); Torsemide Action Pathway (SMP00118); Triamterene Action Pathway (SMP00132); Trichlormethiazide Action Pathway (SMP00121)

## Gene Ontology
Component: membrane part; membrane; cell part; intrinsic to membrane; integral to membrane
Function: ion transmembrane transporter activity; substrate-specific transmembrane transporter activity; transmembrane transporter activity; ion channel activity; cation channel activity; sodium channel activity; amiloride-sensitive sodium channel activity; transporter activity
Process: transport; establishment of localization; cation transport; ion transport; monovalent inorganic cation transport; sodium ion transport

## References
PMID 15489334, PMID 11696533, PMID 8278374, PMID 8023962, PMID 9654208, PMID 10447117, PMID 17766193, PMID 9612219, PMID 11266509, PMID 9575806, PMID 9169421, PMID 11244092, PMID 12167593, PMID 10523338, PMID 10404817, PMID 10586178, PMID 12107247, PMID 15734793, PMID 15853823, PMID 16207733, PMID 19462466

Protein: Amiloride-sensitive sodium channel subunit alpha (gene SCNN1A, UniProt P37088, HMDBP02267, locus 12p13); also called Alpha-ENaC, Alpha-NaCH, ENaCA, Epithelial Na(+) channel subunit alpha, Nonvoltage-gated sodium channel 1 subunit alpha, SCNEA